MNXR150164: octadecanoyl-[acyl-carrier protein] hydrolase

Reaction: octadecanoate (MNXM236) + Acyl-carrier protein (MNXM740694) = a stearoyl-[acp] (MNXM6439) + H2O (WATER)
Not balanced or not checked.
Compounds:
- octadecanoate (MNXM236; chebi:25629), C18H35O2, charge -1, SMILES CCCCCCCCCCCCCCCCCC(=O)[O-]
- Acyl-carrier protein (MNXM740694; keggC:C00229), H4S*, charge 0, SMILES [H]S[*]([H])([H])[H]
- a stearoyl-[acp] (MNXM6439; metacycM:Stearoyl-ACPs), C32H59N3O9PS*2, charge -1, SMILES [*]N[C@@H](COP(=O)([O-])OCC(C)(C)[C@@H](O)C(=O)NCCC(=O)NCCSC(=O)CCCCCCCCCCCCCCCCC)C([*])=O
- H2O (WATER; mnx:WATER), H2O, charge 0, SMILES [H]O[H]
EC numbers: 3.1.2.14 (oleoyl-[acyl-carrier-protein] hydrolase)

The same reaction in each source database:
- KEGG R08163 (octadecanoyl-[acyl-carrier protein] hydrolase): Octadecanoyl-[acyl-carrier protein] + H2O <=> Acyl-carrier protein + Octadecanoic acid
